Organism: Staphylococcus aureus
Category: Drug Action

Description:
The VanB-type vancomycin resistance pathway enables enterococcal bacteria to resist the action of the glycopeptide antibiotic vancomycin. This pathway involves a series of genes organized in the VanB operon, which encodes enzymes and regulatory proteins that alter the bacterial cell wall, making it resistant to vancomycin. The operon is made up of 7 genes which can be divided into regulatory (vanR and vanS), resistance (vanH, vanB and vanX) and accessory genes (vanY and vanW). The vanR gene is a response regulator that is part of a two-component regulatory system and activates transcription once phosphorylated by histidine kinase that is encoded by vanS, after detecting vancomycin. The vanH gene encodes an e D-lactate dehydrogenase, which converts pyruvate to D-lactate, a precursor for the altered peptidoglycan precursor (to counteract the effects of vancomycin, which targets the peptidoglycan by binding to D-alanine-D-alanine terminus of the peptide chains, inhibiting cell wall synthesis). A D-Ala-D-Ala dipeptidase, encoded by the vanX gene, hydrolyzes D-Ala-D-Ala dipeptides thus preventing their integration into the peptidoglycan and subsequent peptidoglycan formation in the presence of vancomycin. vanB encodes a D-alanine D-alanine ligase which synthesizes the D-Ala-D-Lac dipeptide that replaces the normal D-Ala-D-Ala in the peptidoglycan precursor, thereby reducing vancomycin's binding affinity. Additionally, the accessory gene vanY, encodes a D,D-carboxypeptidase that, ensures that only D-Ala-D-Lac is used in cell wall synthesis by eliminating the terminal D-alanine residue from peptidoglycan precursors while VanW whose function is unknown.

Proteins:
Histidine kinase; DNA-directed RNA polymerase subunit beta; DNA-directed RNA polymerase subunit beta'; DNA-directed RNA polymerase subunit omega; DNA-directed RNA polymerase subunit alpha; D-lactate dehydrogenase; D-alanyl-D-alanine dipeptidase; RpoA

Genes in the diagram:
vanS, vanR, rpoB, rpoC, rpoZ, rpoA, vanH, vanX, vanY

Compounds and other labels in the diagram:
D-Alanyl-D-alanine; Phosphate; Promoter; Vancomycin

Pathway: Vancomycin resistance Action Pathway (VanB operon) (PW292442)